Target: EGFR (part 2 of 2)
Organism: Homo sapiens
Identifier: P00533
Protein name: Epidermal growth factor receptor

Regulation collected from pathway and interaction resources:
L1CAM (Neural cell adhesion molecule L1) acts on EGFR [CellTalkDB, Cellinker, Fantom5, Ramilowski2015, STRING, connectomeDB2020, iTALK; PMID 14718570]
LCK (Tyrosine-protein kinase Lck) activates EGFR [NCI-PID, Wang; PMID 11160627]
MAP2K1 (Dual specificity mitogen-activated protein kinase kinase 1) acts on EGFR [CancerCellMap, HPRD, NetPath, PhosphoPoint, SPIKE, Wang; PMID 12556561]
MAP3K14 (Mitogen-activated protein kinase kinase kinase 14) acts on EGFR [CancerCellMap, HPRD, NetPath, PhosphoPoint, SPIKE, Wang; PMID 11116146]
MIF (Macrophage migration inhibitory factor) acts on EGFR [CellTalkDB, Cellinker, ICELLNET; PMID 26280537]
MMP2 (72 kDa type IV collagenase) activates EGFR [SPIKE; PMID 15313914]
MYO1D (Unconventional myosin-Id) acts on EGFR [Cellinker; PMID 31420606]
NEDD4 (E3 ubiquitin-protein ligase NEDD4) inhibits EGFR [HINT, Wang; PMID 29455656]
NRG4 (Pro-neuregulin-4, membrane-bound isoform) acts on EGFR [CellTalkDB, EMBRACE, Fantom5, STRING, iTALK; PMID 32196115]
OSMR (Oncostatin-M-specific receptor subunit beta) acts on EGFR [Cellinker; PMID 27110918]
PELI1 (E3 ubiquitin-protein ligase pellino homolog 1) activates EGFR [SIGNOR; PMID 36841821]
PKN1 (Serine/threonine-protein kinase N1) inhibits EGFR [HPRD, PhosphoSite, SIGNOR, iPTMnet, phosphoELM; PMID 21749319]
PLA2G2A (Phospholipase A2, membrane associated) acts on EGFR [Cellinker; PMID 28440478]
PLAU (Urokinase-type plasminogen activator) activates EGFR [REACH, Wang; PMID 30241478]
PRKG2 (cGMP-dependent protein kinase 2) inhibits EGFR [PhosphoSite, SIGNOR; PMID 35226996]
PTGER3 (Prostaglandin E2 receptor EP3 subtype) activates EGFR [SIGNOR; PMID 28415726]
PTGIR (Prostacyclin receptor) acts on EGFR [Cellinker; PMID 16373414]
PTPN9 (Tyrosine-protein phosphatase non-receptor type 9) inhibits EGFR [DEPOD, SIGNOR; PMID 20335174]
PTPRF (Receptor-type tyrosine-protein phosphatase F) inhibits EGFR [SIGNOR; PMID 12018405]
PTPRG (Receptor-type tyrosine-protein phosphatase gamma) activates (majority of sources) or inhibits EGFR [SIGNOR; PMID 25624455]
PTPRH (Receptor-type tyrosine-protein phosphatase H) inhibits EGFR [SIGNOR; PMID 28065597]
PTPRU (Receptor-type tyrosine-protein phosphatase U) acts on EGFR [DEPOD; PMID 8870675]
RIPK1 (Receptor-interacting serine/threonine-protein kinase 1) inhibits EGFR [CancerCellMap, HPRD, NetPath, SPIKE, Wang; PMID 11116146]
RNF115 (E3 ubiquitin-protein ligase RNF115) inhibits EGFR [SIGNOR; PMID 23418353]
RNF126 (E3 ubiquitin-protein ligase RNF126) inhibits EGFR [SIGNOR; PMID 23418353]
SORBS3 (Vinexin) activates EGFR [REACH, Wang; PMID 20361963]
ST6GAL1 (Beta-galactoside alpha-2,6-sialyltransferase 1) acts on EGFR [CellTalkDB; PMID 29402301]
STAMBP (STAM-binding protein) activates EGFR [NetPath, Wang; PMID 15314065]
THBS1 (Thrombospondin-1) activates EGFR [REACH, Wang; PMID 19129184]
TNC (Tenascin) activates EGFR [CellTalkDB, Cellinker, EMBRACE, Fantom5, HPRD, Ramilowski2015, STRING, Wang, connectomeDB2020, iTALK; PMID 11470832]
TP53 (Cellular tumor antigen p53) activates EGFR [SPIKE, Wang; PMID 18431400]
TRIP13 (Pachytene checkpoint protein 2 homolog) activates EGFR [SIGNOR; PMID 32860853]
VCAN (Versican core protein) acts on EGFR [CellTalkDB, Cellinker, Fantom5, Ramilowski2015, STRING, connectomeDB2020, iTALK; PMID 16045811]
VEGFA (Vascular endothelial growth factor A, long form) activates EGFR [CellCall, CellTalkDB, Fantom5, STRING, Wang, iTALK; PMID 32196115]
ZP3 (Zona pellucida sperm-binding protein 3) acts on EGFR [CellTalkDB, EMBRACE, Fantom5, STRING, connectomeDB2020, iTALK; PMID 22577141]
Signalling regulators without a cited paper, each activates EGFR: ACVR2B, ARAF, CLK2, CMKLR2, CXCL8, EDNRA, ELANE, EPS15L1, F2R, F2RL1, FASLG, FASN, FGF10, FGF11, FGF12, FGF14, FGF16, FGF17, FGF18, FGF19, FGF2, FGF20, FGF21, FGF22, FGF23, FGF3, FGF4, FGF5, FGF6, FGF7, FGF8, FGF9, GPR151, GPR160, HOXA4, IGF1, IRF1, ITGA3, LDLRAP1, LPAR1, LPAR2, LPAR3, LPCAT1, MRGPRX3, NOTCH1, NPR2, OPRM1, PDGFB, PDGFC, PDGFD, PGF, PGR, PICALM, PIKFYVE, PLAUR, PPP2R1A, PRL, PTAFR, SH3GLB1, SH3GLB2, SNAP25, TGM2, TLR9, UTS2, VEGFB, VEGFC, VEGFD, YBX1, ZNG1C [Wang]; CFB [Cui2007, Wang]; INS, PDGFA [KEGG, Wang]; KITLG [CellCall, KEGG]; NCOA1 [KEGG]
Signalling regulators without a cited paper, each inhibits EGFR: ATP6V0C [KEGG-MEDICUS]; CDC42, MDM2, NEDD4L, SMURF1, TRAF6, WWP1 [Wang]; RNF41 [KEGG, Wang]
Signalling regulators without a cited paper, each acts on EGFR: CRIPTO [Kirouac2010]; PKN3 [HPRD, PhosphoSite, iPTMnet, phosphoELM]; PRKAA1 [PhosphoSite, iPTMnet]; UBA52 [Fantom5, iTALK]
SP1 (Transcription factor Sp1) represses transcription of EGFR [DoRothEA-A, ExTRI, GEREDB, HTRI, HTRIdb, NTNU.Curated, ORegAnno, PAZAR, ReMap, RegNetwork, TFactS, TRED, TRRD, TRRUST, DoRothEA confidence A; PMID 10830317, 1282800, 15533438, 15665278, 16087726, 17616668, 18007664, 18202149, 18391986, 18575762, 19538880, 20407012, 20435036, 21464950, 21705183, 23821666, 8393457, 9819401]
TP53 (Cellular tumor antigen p53) induces transcription of EGFR [DoRothEA-reviews, ExTRI, GEREDB, NTNU.Curated, PAZAR, ReMap, RegNetwork, SIGNOR, TFactS, TRED, TRRUST, DoRothEA confidence A; PMID 10029407, 11546792, 11713584, 1586628, 18359760, 18391986, 18604200, 19597475, 20190820, 8152794, 8887630, 9285564, 9664135]
AR (Androgen receptor) inhibits (majority of sources) or activates EGFR [DoRothEA-A, ExTRI, GEREDB, HTRIdb, NTNU.Curated, PAZAR, ReMap, RegNetwork, TRED, TRRUST, DoRothEA confidence A; PMID 11556855, 15288768, 15305378, 15650253, 17242169, 18692155, 19258514, 19318561, 20610535, 21613411]
NFKB1 complex induces transcription of EGFR [DoRothEA-A, ExTRI, HTRI, NTNU.Curated, TRRUST; PMID 12469217, 14678988, 14701753, 15115657, 15177893, 16632517, 17881446, 18007664, 18032824, 18057784]
NFKB1+NFKB2 complex induces transcription of EGFR [DoRothEA-A, ExTRI, HTRI, NTNU.Curated, TRRUST; PMID 12469217, 14678988, 14701753, 15115657, 15177893, 16632517, 17881446, 18007664, 18032824, 18057784]
NFKB1+REL complex induces transcription of EGFR [DoRothEA-A, ExTRI, HTRI, NTNU.Curated, TRRUST; PMID 12469217, 14678988, 14701753, 15115657, 15177893, 16632517, 17881446, 18007664, 18032824, 18057784]
NFKB1+RELA complex induces transcription of EGFR [DoRothEA-A, ExTRI, HTRI, NTNU.Curated, TRRUST; PMID 12469217, 14678988, 14701753, 15115657, 15177893, 16632517, 17881446, 18007664, 18032824, 18057784]
NFKB1+RELB complex induces transcription of EGFR [DoRothEA-A, ExTRI, HTRI, NTNU.Curated, TRRUST; PMID 12469217, 14678988, 14701753, 15115657, 15177893, 16632517, 17881446, 18007664, 18032824, 18057784]
NFKB2 complex induces transcription of EGFR [DoRothEA-A, ExTRI, HTRI, NTNU.Curated, TRRUST; PMID 12469217, 14678988, 14701753, 15115657, 15177893, 16632517, 17881446, 18007664, 18032824, 18057784]
NFKB2+REL complex induces transcription of EGFR [DoRothEA-A, ExTRI, HTRI, NTNU.Curated, TRRUST; PMID 12469217, 14678988, 14701753, 15115657, 15177893, 16632517, 17881446, 18007664, 18032824, 18057784]
NFKB2+RELA complex induces transcription of EGFR [DoRothEA-A, ExTRI, HTRI, NTNU.Curated, TRRUST; PMID 12469217, 14678988, 14701753, 15115657, 15177893, 16632517, 17881446, 18007664, 18032824, 18057784]
NFKB2+RELB complex induces transcription of EGFR [DoRothEA-A, ExTRI, HTRI, NTNU.Curated, TRRUST; PMID 12469217, 14678988, 14701753, 15115657, 15177893, 16632517, 17881446, 18007664, 18032824, 18057784]
REL complex induces transcription of EGFR [DoRothEA-A, ExTRI, HTRI, NTNU.Curated, TRRUST; PMID 12469217, 14678988, 14701753, 15115657, 15177893, 16632517, 17881446, 18007664, 18032824, 18057784]
RELA complex induces transcription of EGFR [DoRothEA-A, ExTRI, HTRI, NTNU.Curated, TRRUST; PMID 12469217, 14678988, 14701753, 15115657, 15177893, 16632517, 17881446, 18007664, 18032824, 18057784]
RELA+RELB complex induces transcription of EGFR [DoRothEA-A, ExTRI, HTRI, NTNU.Curated, TRRUST; PMID 12469217, 14678988, 14701753, 15115657, 15177893, 16632517, 17881446, 18007664, 18032824, 18057784]
RELB complex induces transcription of EGFR [DoRothEA-A, ExTRI, HTRI, NTNU.Curated, TRRUST; PMID 12469217, 14678988, 14701753, 15115657, 15177893, 16632517, 17881446, 18007664, 18032824, 18057784]
REL+RELA complex induces transcription of EGFR [DoRothEA-A, ExTRI, HTRI, NTNU.Curated, TRRUST; PMID 12469217, 14678988, 14701753, 15115657, 15177893, 16632517, 17881446, 18007664, 18032824, 18057784]
REL+RELB complex induces transcription of EGFR [DoRothEA-A, ExTRI, HTRI, NTNU.Curated, TRRUST; PMID 12469217, 14678988, 14701753, 15115657, 15177893, 16632517, 17881446, 18007664, 18032824, 18057784]
WT1 (Wilms tumor protein) represses transcription of EGFR [ExTRI, GEREDB, RegNetwork, TRED, TRRUST, DoRothEA confidence A; PMID 11071895, 19014381, 19321755, 20944147, 7588596, 8827073, 9291179]
EGR1 (Early growth response protein 1) induces transcription of EGFR [ExTRI, PAZAR, RegNetwork, TFactS, TRED, TRRUST, DoRothEA confidence A; PMID 11830539, 15863471, 16170359, 16750517, 17230532, 23763269]
JUN (Transcription factor Jun) induces transcription of EGFR [ExTRI, HOCOMOCO, ReMap, TRRUST, DoRothEA confidence A; PMID 10803405, 15923621, 16170369, 16423552, 18604200, 23455325]
YBX1 (Y-box-binding protein 1) induces transcription of EGFR [DoRothEA-A, ExTRI, HTRI, HTRIdb, TRRUST, DoRothEA confidence A; PMID 16651443, 17595327, 17875215, 19036157, 19648825, 24211838]
ESR1 (Estrogen receptor) induces transcription of EGFR [ExTRI, NTNU.Curated, PAZAR, RegNetwork, TRED, TRRUST, DoRothEA confidence A; PMID 12421825, 12894229, 21705183, 8200909]
NFKB1 (Nuclear factor NF-kappa-B p105 subunit) induces transcription of EGFR [DoRothEA-A, ExTRI, HTRI, HTRIdb, JASPAR, TRRUST, DoRothEA confidence A; PMID 12469217, 14678988, 17881446, 18367518]
PGR (Progesterone receptor) induces transcription of EGFR [ExTRI, GEREDB, NTNU.Curated, ReMap, TRRUST, DoRothEA confidence B; PMID 16449295, 17074804, 22542550, 8347631]
PPARG (Peroxisome proliferator-activated receptor gamma) represses transcription of EGFR [ExTRI, GEREDB, NTNU.Curated, ReMap, RegNetwork, TRED, TRRUST, DoRothEA confidence A; PMID 15486348, 18288266, 18332871, 23370527]
VDR (Vitamin D3 receptor) represses transcription of EGFR [DoRothEA-A, ExTRI, HTRI, HTRIdb, ReMap, TRRUST, DoRothEA confidence A; PMID 11967012, 15218361, 16087726, 21458521]
LRRFIP1 (Leucine-rich repeat flightless-interacting protein 1) represses transcription of EGFR [ExTRI, SIGNOR, TRRUST; PMID 14522076, 21140450, 9506991]
NR3C2 (Mineralocorticoid receptor) induces transcription of EGFR [ExTRI, TRRUST, DoRothEA confidence D; PMID 17311890, 17692454, 23821666]
STAT3 (Signal transducer and activator of transcription 3) induces transcription of EGFR [ExTRI, NTNU.Curated, ReMap, TRRUST, DoRothEA confidence A; PMID 18367518, 21590492, 23504318]
TEAD2 (Transcriptional enhancer factor TEF-4) induces transcription of EGFR [ExTRI, NTNU.Curated; PMID 2768275, 3393529, 7742531]
TFAP2A (Transcription factor AP-2-alpha) induces transcription of EGFR [ExTRI, RegNetwork, TRED, TRRUST, DoRothEA confidence A; PMID 14522076, 16449191, 8621697]
BCL3 (B-cell lymphoma 3 protein) induces transcription of EGFR [ExTRI, TRRUST; PMID 17881446, 18367518]
ESR2 (Estrogen receptor beta) represses transcription of EGFR [ExTRI, GEREDB, NTNU.Curated, RegNetwork, TRED, DoRothEA confidence D; PMID 17159139, 22266872]
JUNB (Transcription factor JunB) induces transcription of EGFR [ExTRI, HOCOMOCO, TRRUST, DoRothEA confidence A; PMID 10803405, 23455325]
PML (Protein PML) represses transcription of EGFR [TRRUST; PMID 12673202, 9819401]
RELA (Transcription factor p65) induces transcription of EGFR [ExTRI, HOCOMOCO, ReMap, RegNetwork, TRED, TRRUST, DoRothEA confidence A; PMID 17881446, 23379415]
STAT1 (Signal transducer and activator of transcription 1-alpha/beta) induces transcription of EGFR [PAZAR, RegNetwork, TRED, TRRUST, DoRothEA confidence A; PMID 10558875, 22693070]
YY1 (Transcriptional repressor protein YY1) induces transcription of EGFR [ExTRI, GEREDB, NTNU.Curated, ReMap, TRRUST, DoRothEA confidence A; PMID 18391986, 22580610]
BCL11B (B-cell lymphoma/leukemia 11B) induces transcription of EGFR [ExTRI, Pavlidis2021; PMID 23015591]
BRCA1 (Breast cancer type 1 susceptibility protein) represses transcription of EGFR [TRRUST; PMID 21396117]
CREBBP (Histone lysine acetyltransferase CREBBP) induces transcription of EGFR [TRRUST; PMID 21464950]
FOS (Protein c-Fos) induces transcription of EGFR [ExTRI, HOCOMOCO, NTNU.Curated, PAZAR, ReMap, DoRothEA confidence B; PMID 10803405]
FOSB+JUN complex induces transcription of EGFR [ExTRI, NTNU.Curated, TRRUST; PMID 10803405]
FOSB+JUNB complex induces transcription of EGFR [ExTRI, NTNU.Curated, TRRUST; PMID 10803405]
FOSB+JUND complex induces transcription of EGFR [ExTRI, NTNU.Curated, TRRUST; PMID 10803405]
FOSL1+JUN complex induces transcription of EGFR [ExTRI, NTNU.Curated, TRRUST; PMID 10803405]
FOSL1+JUNB complex induces transcription of EGFR [ExTRI, NTNU.Curated, TRRUST; PMID 10803405]
FOSL1+JUND complex induces transcription of EGFR [ExTRI, NTNU.Curated, TRRUST; PMID 10803405]
FOSL2+JUN complex induces transcription of EGFR [ExTRI, NTNU.Curated, TRRUST; PMID 10803405]
FOSL2+JUNB complex induces transcription of EGFR [ExTRI, NTNU.Curated, TRRUST; PMID 10803405]
FOSL2+JUND complex induces transcription of EGFR [ExTRI, NTNU.Curated, TRRUST; PMID 10803405]
FOS+JUN complex induces transcription of EGFR [ExTRI, NTNU.Curated, TRRUST; PMID 10803405]
FOS+JUNB complex induces transcription of EGFR [ExTRI, NTNU.Curated, TRRUST; PMID 10803405]
FOS+JUND complex induces transcription of EGFR [ExTRI, NTNU.Curated, TRRUST; PMID 10803405]
GATA3 (Trans-acting T-cell-specific transcription factor GATA-3) induces transcription of EGFR [DoRothEA-A, HTRI, HTRIdb, PAZAR, ReMap, DoRothEA confidence A; PMID 19559773]
HDAC1 (Histone deacetylase 1) represses transcription of EGFR [TRRUST; PMID 22025675]
HDAC3 (Histone deacetylase 3) induces transcription of EGFR [TRRUST; PMID 21464950]
HIF1A (Hypoxia-inducible factor 1-alpha) regulates transcription of EGFR [PAZAR, ReMap, DoRothEA confidence B; PMID 21447827]
HOXB7 (Homeobox protein Hox-B7) induces transcription of EGFR [ExTRI, TRRUST, DoRothEA confidence D; PMID 21690342]
JUN complex induces transcription of EGFR [ExTRI, NTNU.Curated, TRRUST; PMID 10803405]
JUNB complex induces transcription of EGFR [ExTRI, NTNU.Curated, TRRUST; PMID 10803405]
JUNB+JUND complex induces transcription of EGFR [ExTRI, NTNU.Curated, TRRUST; PMID 10803405]
JUND complex induces transcription of EGFR [ExTRI, NTNU.Curated, TRRUST; PMID 10803405]
JUN+JUNB complex induces transcription of EGFR [ExTRI, NTNU.Curated, TRRUST; PMID 10803405]
JUN+JUND complex induces transcription of EGFR [ExTRI, NTNU.Curated, TRRUST; PMID 10803405]
KLF10 (Krueppel-like factor 10) represses transcription of EGFR [ExTRI, NTNU.Curated, TRRUST, DoRothEA confidence D; PMID 22025675]
METTL3 (N(6)-adenosine-methyltransferase catalytic subunit METTL3) induces transcription of EGFR [SIGNOR; PMID 27117702]
MTA1 (Metastasis-associated protein MTA1) induces transcription of EGFR [TRRUST; PMID 11948399]
MYCN (N-myc proto-oncogene protein) induces transcription of EGFR [HTRI, HTRIdb, ReMap, DoRothEA confidence B; PMID 16093321]
NFKB2 (Nuclear factor NF-kappa-B p100 subunit) induces transcription of EGFR [ExTRI, HOCOMOCO, JASPAR, NTNU.Curated, RegNetwork, TRED, DoRothEA confidence C; PMID 12469217]
RARA (Retinoic acid receptor alpha) represses transcription of EGFR [SIGNOR; PMID 11788593]
SMAD4 (SMAD family member 4) represses transcription of EGFR [ExTRI, NTNU.Curated; PMID 24625091]
SOX2 (Transcription factor SOX-2) induces transcription of EGFR [ExTRI, NTNU.Curated, PAZAR, Pavlidis2021, SIGNOR, DoRothEA confidence D; PMID 19882665]
SOX4 (Transcription factor SOX-4) induces transcription of EGFR [ExTRI, NTNU.Curated; PMID 19147588]
TSG101 (Tumor susceptibility gene 101 protein) represses transcription of EGFR [TRRUST; PMID 19154774]
ZMYND8 (MYND-type zinc finger-containing chromatin reader ZMYND8) represses transcription of EGFR [SIGNOR; PMID 27477906]
Transcription factors without a cited paper, each regulates transcription of EGFR: E2F1 [PAZAR, RegNetwork, TRED, DoRothEA confidence A]
hsa-miR-7-5p targets the mRNA of EGFR [miR2Disease, miRDeathDB, miRTarBase, miRecords, ncRDeathDB; PMID 22492316, 18483236, 19029026, 19033458, 19073608, 20864407, 22853714, 23115635, 23319046, 24134702, 24573489, 24816687, 25475098, 32592373, 21156648]
hsa-miR-146;hsa-miR-146a targets the mRNA of EGFR [miRTarBase, ncRDeathDB; PMID 19190326, 20124483, 21632853, 22161865, 23555954, 24839931, 27818285, 33317606, 24895573]
hsa-miR-133a-3p targets the mRNA of EGFR [miRTarBase; PMID 22407299, 23069713, 23786162, 24816813, 26134491, 32764884]
hsa-miR-133b targets the mRNA of EGFR [miRTarBase; PMID 22407299, 22883469, 26617770]
hsa-miR-27a targets the mRNA of EGFR [miRTarBase; PMID 23559009, 23650389, 32039029]
hsa-miR-125a targets the mRNA of EGFR [miRTarBase; PMID 24484870, 34081797]
hsa-miR-128a targets the mRNA of EGFR [miRTarBase; PMID 18304967, 22853714]
hsa-miR-133a-5p targets the mRNA of EGFR [miRTarBase; PMID 27465833, 31736422]
hsa-miR-21 targets the mRNA of EGFR [miRTarBase; PMID 20048743, 20864407]
hsa-miR-218 targets the mRNA of EGFR [miRTarBase; PMID 24368849, 27057632]
hsa-miR-219 targets the mRNA of EGFR [miRTarBase; PMID 23690991, 34113391]
hsa-miR-3622b-5p targets the mRNA of EGFR [miRTarBase; PMID 27611943, 32371581]
hsa-miR-7-1* targets the mRNA of EGFR [miRDeathDB, miRTarBase, ncRDeathDB; PMID 22492316, 27448964]
hsa-miR-875-5p targets the mRNA of EGFR [miRTarBase; PMID 27302926, 28274892]
hsa-let-7a targets the mRNA of EGFR [miRTarBase; PMID 23032975]
hsa-miR-132 targets the mRNA of EGFR [miRTarBase; PMID 26452132]
hsa-miR-138-5p targets the mRNA of EGFR [miRTarBase; PMID 33209893]
hsa-miR-145 targets the mRNA of EGFR [miRTarBase; PMID 21289483]
hsa-miR-145-3p targets the mRNA of EGFR [miRTarBase; PMID 34081797]
hsa-miR-146a-3p targets the mRNA of EGFR [ncRDeathDB; PMID 24895573]
hsa-miR-155-5p targets the mRNA of EGFR [miRTarBase; PMID 33474615]
hsa-miR-193;hsa-miR-193a targets the mRNA of EGFR [miRTarBase; PMID 34288281]
hsa-miR-200b-3p targets the mRNA of EGFR [miRTarBase; PMID 32708220]
hsa-miR-200c targets the mRNA of EGFR [miRTarBase; PMID 32417760]
hsa-miR-2861 targets the mRNA of EGFR [miRTarBase; PMID 27364926]
hsa-miR-302b targets the mRNA of EGFR [miRTarBase; PMID 24083596]
hsa-miR-370-3p targets the mRNA of EGFR [miRTarBase; PMID 34618022]
hsa-miR-377-3p targets the mRNA of EGFR [miRTarBase; PMID 34668101]
hsa-miR-3934-5p targets the mRNA of EGFR [miRTarBase; PMID 33605506]
hsa-miR-486-3p targets the mRNA of EGFR [miRTarBase; PMID 32313144]
hsa-miR-491 targets the mRNA of EGFR [ncRDeathDB; PMID 25299770]
hsa-miR-542-5p targets the mRNA of EGFR [miRTarBase; PMID 22426479]
hsa-miR-557 targets the mRNA of EGFR [miRTarBase; PMID 31933947]
hsa-miR-574-3p targets the mRNA of EGFR [miRTarBase; PMID 23554959]
hsa-miR-634 targets the mRNA of EGFR [miRTarBase; PMID 33294587]
hsa-miR-646 targets the mRNA of EGFR [miRTarBase; PMID 33335643]
hsa-miR-7-2-3p targets the mRNA of EGFR [miRDeathDB, ncRDeathDB; PMID 22492316]
hsa-miR-802 targets the mRNA of EGFR [miRTarBase; PMID 32210368]
hsa-miR-9-3p targets the mRNA of EGFR [miRTarBase; PMID 32772818]
10437018 inhibits EGFR [SIGNOR; PMID 17062696]
10458325 inhibits EGFR [SIGNOR; PMID 22722787]
24756910 inhibits EGFR [SIGNOR; PMID 20143778]
71748056 inhibits EGFR [SIGNOR; PMID 24556163]
Small molecules without a cited paper, each acts on EGFR: 10184653, 11167602, 11511120, 11626560, 121269225, 123631, 135410875, 135565082, 176870, 208908, 216239, 24821094, 25171648, 3081361, 3385, 36314, 3950, 51039094, 5284616, 5291, 5386, 68165256, 71496458, 9823820, 9915743 [CancerDrugsDB]
Phosphorylation at Ser229 by AKT2 [PhosphoSite]; AKT1 [PhosphoSite]
Phosphorylation at Thr430 by PRKG2 [SIGNOR; PMID 35226996]
Phosphorylation at Thr678 by PRKCA [BEL-Large-Corpus, HPRD, KEA, PhosphoSite, REACH, SIGNOR, Sparser, phosphoELM; PMID 15302935, 1860884, 2984676, 2987962, 3379075, 6090944, 7805884, 85012702, 10816576, 15212693, 18759932, 20888375, 22797061]; PRKCD [HPRD, KEA, PhosphoSite, REACH, SIGNOR, phosphoELM; PMID 2984676, 2987962, 15302935, 1860884, 3379075, 6090944, 85012702, 34155348]; PRKD1 [REACH, dbPTM; PMID 26465157, 10523301]; PRKCE [HPRD, PhosphoSite, REACH, Sparser, phosphoELM; PMID 23830194, 27016036]; PRKCB [HPRD, KEA, PhosphoSite, phosphoELM; PMID 17570479, 7805884]; AURKA [REACH, SIGNOR, Sparser; PMID 23520446]; PKN1 [HPRD, PhosphoSite, SIGNOR, phosphoELM; PMID 21749319]; PKN3 [HPRD, PhosphoSite, phosphoELM]; PRKCG [HPRD, PhosphoSite, phosphoELM]
Phosphorylation at Thr693 by MAPK3 [HPRD, KEA, PhosphoSite, SIGNOR, phosphoELM; PMID 15302935, 15901825, 1651323, 17081983, 17192257, 17570479, 1939237, 2115882, 2543683, 3138233, 91332050, 1651322]; PRKD1 [REACH, dbPTM; PMID 26465157, 10523301, 15302935, 16083266, 17081983, 17192257, 18220336, 18669648, 18691976, 19369195, 19413330, 3138233]; MAPK1 [HPRD, KEA, PhosphoSite, SIGNOR, phosphoELM; PMID 15302935, 15901825, 1651323, 17081983, 17192257, 1939237, 2115882, 2543683, 3138233, 91332050, 1651322]; PRKG2 [PhosphoSite]; MAPK14 [HPRD, PhosphoSite, phosphoELM]
Phosphorylation at Tyr727 by SRC [HPRD, KEA, PhosphoSite; PMID 18083107]
Phosphorylation at Tyr764 by SRC [KEA, PhosphoSite; PMID 15657067]
Phosphorylation at Ser768 by CAMK2A [HPRD, KEA, PhosphoSite, SIGNOR, phosphoELM; PMID 10347170, 15302935]
Phosphorylation at Tyr869 by SRC [BEL-Large-Corpus, HPRD, KEA, NCI-PID, PhosphoSite, REACH, RLIMS-P, SIGNOR, Sparser, phosphoELM; PMID 10075741, 11983694, 15618223, 16729043, 17570479, 11311660, 12648464, 12878163, 12915106, 14630916, 14750954, 15282306, 16167350, 16505146, 17043637, 17561374, 17653080, 17897439, 17971399, 18295415, 18460189, 18698032, 18957516, 19151764, 19254952, 19258037, 19305428, 19560222, 19840943, 20190765, 20461251, 20802523, 20935677, 20959142, 21822308, 21896743, 22148072, 22426783, 22430206, 22819701, 22927910, 22957061, 23066441, 23119029, 23119185, 23213056, 23349873, 23642861, 23702846, 23873690, 23942551, 24335899, 25077442, 25301722, 25303742, 25356505, 25366117, 25505586, 25573954, 25644759, 25748412, 25841779, 25955608, 25958313, 26041671, 26325669, 26551075, 26571308, 26648121, 26771606, 26849234, 27216189, 27495374, 27564112, 27716204, 28107185, 28178691, 28943431, 29036202, 29124875, 29285309, 29321659, 29641465, 29867020, 29885323, 29921831, 29933569, 30120256, 30926678, 31381610, 31428570, 31830556, 31920979, 31981897, 32545574, 32923966, 33374806, 34193161, 34407787, 34991250, 7488034, 9069259, 9990038]; EGFR [HPRD, PhosphoSite, REACH, RLIMS-P, SIGNOR, phosphoELM; PMID 10653583, 11250708, 14568001, 16122376, 19305428, 19518076, 19935697, 20651333, 20831657, 23066441, 23349873, 23702846, 24677053, 24843831, 25301722, 25303742, 26325669, 26771606, 30279968, 31588230]
Phosphorylation at Thr892 by PRKAA1 [PhosphoSite]
Phosphorylation at Tyr915 by SRC [HPRD, KEA, PhosphoSite, phosphoELM; PMID 11983694, 16729043]
Phosphorylation at Tyr944 by SRC [HPRD, KEA, PhosphoSite, REACH, Sparser, phosphoELM; PMID 11983694, 16729043, 11250711]
Phosphorylation at Tyr998 by SRC [HPRD, KEA, PhosphoSite, phosphoELM; PMID 15951569, 16729043, 17016520, 17389395, 18669648]
Dephosphorylation at Tyr1016 by PTPN1 [DEPOD, SIGNOR; PMID 10889023, 12424235, 21123182, 7540771, 8621392, 9050838, 9355745]; PTPN11 [SIGNOR; PMID 12582165, 14560030]; DUSP3 [DEPOD, SIGNOR; PMID 1281549, 21262974]
Phosphorylation at Tyr1016 by EGFR [BEL-Large-Corpus, HPRD, KEA, Li2012, PhosphoSite, RLIMS-P, SIGNOR, phosphoELM; PMID 15302935, 15618223, 16799092, 7680558, 8845374, 10413509, 10653583, 12586341, 15212693, 16122376, 16402038, 16414009, 1688559, 18253097, 18460189, 19240716, 26442853, 27900366, 8408058]; PTPN11 [KEA, NCI-PID, SIGNOR; PMID 15618223, 10411909, 12582165, 14560030, 9642214]; SRC [HPRD, KEA, NCI-PID, PhosphoSite, Reactome, SIGNOR, phosphoELM; PMID 15618223, 11160627, 8845374]; PTPN1 [SIGNOR; PMID 8621392]; ABL1 [HPRD, KEA, Li2012, PhosphoSite, phosphoELM; PMID 15618223]; DUSP3 [SIGNOR; PMID 21262974]; PTPRA [KEA; PMID 15618223]
Phosphorylation at Ser1026 by CDK1 [HPRD, KEA, PhosphoSite, REACH, SIGNOR, phosphoELM; PMID 15302935, 15901825, 8360196, 28150246]
Phosphorylation at Ser1039 by MAPK11 [HPRD, PhosphoSite, phosphoELM]; MAPK14 [HPRD, PhosphoSite, phosphoELM]
Phosphorylation at Thr1041 by MAPK11 [HPRD, PhosphoSite, phosphoELM]; MAPK14 [HPRD, PhosphoSite, phosphoELM]
Phosphorylation at Ser1064 by CAMK2A [HPRD, KEA, PhosphoSite, SIGNOR, phosphoELM; PMID 10347170, 18669648, 18691976, 20068231, 17081983]
Dephosphorylation at Tyr1069 by PTPRJ [DEPOD, SIGNOR; PMID 19836242]; PTPRG [SIGNOR; PMID 25624455]
Phosphorylation at Tyr1069 by EGFR [BEL-Large-Corpus, HPRD, KEA, Li2012, PhosphoSite, RLIMS-P, SIGNOR, phosphoELM; PMID 10635327, 16799092, 17016520, 17389395, 18669648, 18691976, 9363897, 15302935, 17081983, 15864276, 20831657, 22438585, 23051738, 26583948, 27716204, 28198003]; JAK2 [HPRD, KEA, PhosphoSite, SIGNOR, phosphoELM; PMID 10635327, 16799092, 17016520, 17389395, 18669648, 18691976, 9363897, 15302935, 17081983]; ERBB2 [HPRD, KEA, PhosphoSite, REACH, phosphoELM; PMID 10635327, 16799092, 17016520, 17389395, 18669648, 18691976, 9363897, 16843263, 18687633]; PTPRJ [SIGNOR; PMID 19836242]; PTPRG [SIGNOR; PMID 25624455]
Phosphorylation at Ser1070 by CAMK2A [HPRD, KEA, PhosphoSite, SIGNOR, phosphoELM; PMID 10347170, 1309762, 15302935, 1956339, 3138233, 7505275, 7805884, 92065884]; CAMK2G [HPRD, KEA, PhosphoSite, SIGNOR, phosphoELM; PMID 10347170, 1309762, 15302935, 16799092, 3138233, 7505275, 7805884, 92065884]; AURKA [REACH, RLIMS-P, SIGNOR, Sparser; PMID 23520446]
Phosphorylation at Ser1071 by CAMK2A [HPRD, KEA, PhosphoSite, SIGNOR, phosphoELM; PMID 10347170, 1309762, 15302935, 1956339, 3138233, 7505275, 7805884, 92065884]; CAMK2G [HPRD, KEA, PhosphoSite, SIGNOR, phosphoELM; PMID 10347170, 1309762, 15302935, 3138233, 7505275, 7805884, 92065884]
Phosphorylation at Ser1081 by CAMK2A [HPRD, KEA, PhosphoSite, SIGNOR, phosphoELM; PMID 10347170, 16799092, 18669648, 18691976, 20068231, 15302935]
Dephosphorylation at Tyr1092 by PTPRK [DEPOD, SIGNOR; PMID 16263724]; PTPRJ [DEPOD, SIGNOR; PMID 19836242]
Phosphorylation at Tyr1092 by EGFR [BEL-Large-Corpus, HPRD, KEA, Li2012, PhosphoSite, REACH, RLIMS-P, SIGNOR, phosphoELM; PMID 11983694, 16799092, 17016520, 8845374, 15302935, 17081983, 10653583, 12700278, 12972402, 15163624, 15212693, 15737014, 15841081, 15864276, 15951569, 16122376, 16402038, 19129184, 19804359, 2022652, 20639532, 20942962, 21731744, 22111840, 22247545, 23027125, 23051738, 23066441, 23349873, 23613900, 23688423, 23825523, 23838182, 23866081, 23912460, 24036214, 24223799, 24244711, 24496106, 25303742, 25421240, 25716690, 25790232, 25893308, 26375053, 26609808, 26799187, 27598772, 27830833, 28407693, 28787001, 7993895, 8225779]; SRC [HPRD, KEA, NCI-PID, PhosphoSite, REACH, Reactome, phosphoELM; PMID 11983694, 16799092, 17016520, 8845374, 15302935, 16729043, 17081983, 11160627, 25303742]; PTPRK [REACH, SIGNOR; PMID 16263724, 19236842]; PTPRJ [SIGNOR; PMID 19836242]; ABL1 [HPRD, Li2012, PhosphoSite, phosphoELM]
Phosphorylation at Tyr1110 by EGFR [BEL-Large-Corpus, HPRD, KEA, Li2012, PhosphoSite, REACH, RLIMS-P, SIGNOR, Sparser, phosphoELM; PMID 16729043, 16799092, 17016520, 18707149, 8845374, 15302935, 10653583, 14760089, 15864276, 16122376, 17409862, 19151764, 19935697, 25303742, 2543678, 26274523, 26921391, 7518560]; SRC [NCI-PID, PhosphoSite, RLIMS-P, Reactome, SIGNOR, Sparser; PMID 11160627, 27713116, 8845374]
Phosphorylation at Ser1120 by CAMK2A [HPRD, KEA, PhosphoSite, SIGNOR; PMID 10347170]
Phosphorylation at Tyr1125 by SRC [BEL-Large-Corpus, HPRD, KEA, Li2012, PhosphoSite, REACH, RLIMS-P, SIGNOR, Sparser, phosphoELM; PMID 10075741, 11983694, 16729043, 8845374, 15212693, 19275932, 22430206, 23873690, 25958313, 26849234, 29885323]; LYN [REACH, SIGNOR, Sparser; PMID 22430206]
Phosphorylation at Ser1166 by CAMK2A [HPRD, KEA, PhosphoSite, SIGNOR, phosphoELM; PMID 10347170, 16799092, 17389395, 18669648, 18691976, 20068231, 20166139, 15302935, 15901825]
Dephosphorylation at Tyr1172 by PTPRG [SIGNOR; PMID 25624455]
Phosphorylation at Tyr1172 by EGFR [HPRD, KEA, Li2012, PhosphoSite, RLIMS-P, SIGNOR, phosphoELM; PMID 16729043, 16799092, 17016520, 17389395, 19651622, 8845374, 15302935, 15901825, 17081983, 10653583, 12454019, 16122376, 2022651, 23626467, 23702846, 24758412, 8408058, 9544989]; SRC [NCI-PID, Reactome, SIGNOR, Sparser; PMID 11160627, 26079101, 8845374]; PTPRG [SIGNOR; PMID 25624455]; ABL1 [SIGNOR; PMID 16943190]
Dephosphorylation at Tyr1197 by PTPRK [DEPOD, SIGNOR; PMID 16263724]; PTPRJ [DEPOD, SIGNOR; PMID 19836242]; PTPN6 [HPRD, SIGNOR; PMID 9733788]
Phosphorylation at Tyr1197 by EGFR [HPRD, KEA, Li2012, PhosphoSite, REACH, RLIMS-P, SIGNOR, phosphoELM; PMID 16729043, 16799092, 17016520, 17389395, 17426253, 18691976, 20068231, 8845374, 15302935, 15901825, 17081983, 10473558, 10653583, 11907028, 12527890, 15647109, 16122376, 16788692, 17226785, 18460189, 19168569, 19997103, 2022651, 21258366, 22290080, 23066441, 23166750, 23527233, 23604425, 23942551, 25232008, 26370283, 26549523, 27930693, 28137309, 28290473, 7864629]; ABL1 [BEL-Large-Corpus, HPRD, KEA, Li2012, PhosphoSite, REACH, RLIMS-P, SIGNOR, Sparser, phosphoELM; PMID 15901825, 16943190, 28338646]; PTPRJ [REACH, SIGNOR; PMID 19836242, 32201537]; AXL [REACH, SIGNOR; PMID 25873175]; PTPRK [SIGNOR; PMID 16263724]; ERBB2 [SIGNOR, Sparser; PMID 23027125]; PTPN6 [SIGNOR; PMID 9733788]
Binding partners, no direction known: ACTA2 [NetPath, SPIKE; PMID 19531499]; ACTN4 [HINT, Lit-BM-17; PMID 24658140, 25402006]; AHNAK [IntAct, Lit-BM-17; PMID 20029029, 31980649, 24189400]; AKAP12 [IntAct, Lit-BM-17; PMID 20029029, 31980649]; ALCAM [HPRD, InnateDB, SPIKE; PMID 16799092, 17145710]; AP2A1 [HINT, NetPath, Wang; PMID 20029029, 7534311, 12577067]; AP2S1 [NetPath, Wang; PMID 12577067]; APP [HINT, Lit-BM-17; PMID 24658140, 25402006]; ARHGEF7 [HINT, Lit-BM-17; PMID 24658140, 25402006]; ARRB1 [HINT, IntAct, Lit-BM-17; PMID 24658140, 25402006, 31980649, 35512704]; ATP1A1 [HPRD, InnateDB, SPIKE; PMID 16799092, 17145710]; ATP1B1 [HPRD, InnateDB, SPIKE; PMID 16799092, 17145710]; ATXN2 [NetPath, SPIKE; PMID 18602463]; BAIAP2 [HINT, IntAct, Lit-BM-17; PMID 24658140, 25402006, 31980649, 24189400]; BCAR3 [HINT, SPIKE; PMID 15657067, 22973453, 17145710]; CAV2 [HINT, HPRD, InnateDB, IntAct, Lit-BM-17, SPIKE; PMID 15273741, 16799092, 24658140, 25402006, 31980649, 17145710]; CC2D1A [NetPath, SPIKE; PMID 18662999]; CDC25C [HINT, Lit-BM-17; PMID 24658140, 25402006]; CDC37 [HINT, IntAct, Lit-BM-17; PMID 24189400, 25036637, 12471035, 23956138]; CFL1 [HINT, IntAct, Lit-BM-17; PMID 20029029, 24658140, 31980649]; CLTA [HPRD, InnateDB, SPIKE; PMID 16799092, 17145710]; CLTCL1 [HPRD, SPIKE; PMID 16799092, 17145710]; CTTN [HINT, IntAct, Lit-BM-17; PMID 24658140, 25402006, 31980649, 24797263]; DNAJA3 [BioGRID, SPIKE; PMID 23698466, 17145710]; DOK1 [ELM, HINT, LMPID, Lit-BM-17; PMID 15476828, 24658140, 25402006]; FKBP8 [IntAct, Lit-BM-17, SPIKE; PMID 20029029, 31980649]; GAB2 [HINT, IntAct, SPIKE; PMID 16253990, 19172738, 31585087, 17145710]; GABARAPL2 [IntAct, Lit-BM-17; PMID 20029029, 31980649]; GAPDH [HINT, HPRD, InnateDB, IntAct, Lit-BM-17, SPIKE; PMID 16799092, 20029029, 24658140, 25402006, 31980649, 23956138, 17145710]; GRAP2 [HINT, IntAct, Lit-BM-17; PMID 22973453, 24658140, 25402006, 31980649]
Binding partners, no direction known: HDAC7 [HINT, IntAct, Lit-BM-17; PMID 24658140, 25402006, 31980649]; HOXC10 [HPRD, InnateDB, SPIKE; PMID 16799092, 17145710]; HSP90AB1 [HINT, IntAct, Lit-BM-17, SPIKE; PMID 15657067, 20029029, 24658140, 25402006, 22939624, 31980649, 12471035, 23956138, 24189400, 17145710]; HSPA1A [IntAct, Lit-BM-17, SPIKE; PMID 20029029, 24658140, 25241761, 15657067, 24189400, 25402006, 17145710]; HSPA1B [HINT, IntAct, Lit-BM-17; PMID 15657067, 20029029, 24658140, 25402006, 25241761, 24189400]; HSPA4 [HINT, IntAct, Lit-BM-17; PMID 20029029, 24658140, 25402006, 31980649, 12006493, 18271526]; HSPA8 [HINT, IntAct, Lit-BM-17, SPIKE; PMID 15657067, 20029029, 24658140, 25402006, 31980649, 12471035, 23956138, 24189400, 17145710]; HSPA9 [HINT, IntAct, Lit-BM-17, SPIKE; PMID 15657067, 20029029, 31980649, 24189400, 17145710]; IKBKG [HINT, Lit-BM-17; PMID 24658140, 25402006]; IL17RD [NetPath, SPIKE; PMID 18096367]; ITGB2 [HINT, Lit-BM-17; PMID 24658140, 25402006]; ITK [HINT, Lit-BM-17; PMID 24658140, 25402006]; LAT [HINT, IntAct, Lit-BM-17; PMID 24658140, 25402006, 31980649]; LCP2 [HINT, IntAct, Lit-BM-17; PMID 24658140, 25402006, 31980649]; LRP1 [HINT, Lit-BM-17; PMID 24658140, 25402006]; MAP3K12 [IntAct, Lit-BM-17; PMID 20029029, 31980649]; MAP3K3 [HINT, Lit-BM-17; PMID 24658140, 25402006]; MAPK8 [HINT, Lit-BM-17; PMID 24658140, 25402006]; MAPK9 [HINT, Lit-BM-17; PMID 24658140, 25402006]; MAPT [HINT, Lit-BM-17; PMID 24658140, 25402006]; MAST1 [IntAct, Lit-BM-17; PMID 20029029, 31980649]; NR3C1 [HINT, IntAct, Lit-BM-17; PMID 24658140, 25402006, 31980649]; NTRK2 [HINT, IntAct, Lit-BM-17; PMID 24658140, 25402006, 31980649, 35512704]; OS9 [HINT, IntAct; PMID 34591642, 35384245]; PDGFRA [HINT, IntAct, Lit-BM-17; PMID 24658140, 25402006, 31980649]; PEX19 [HINT, SPIKE; PMID 15657067, 34591642, 17145710]; PIK3C2A [HPRD, SPIKE; PMID 10805725, 17145710]; PIM1 [HINT, Lit-BM-17; PMID 24658140, 25402006]; PTPN18 [HINT, Lit-BM-17; PMID 24658140, 25402006]; PTPN22 [HINT, IntAct, Lit-BM-17; PMID 24658140, 25402006, 31980649]
Binding partners, no direction known: PTPRB [HINT, IntAct, SPIKE; PMID 28065597, 8870675, 19167335, 31980649]; RAF1 [HINT, IntAct, Lit-BM-17; PMID 24658140, 25402006, 31980649, 35512704]; RAPGEF1 [HINT, Lit-BM-17; PMID 24658140, 25402006]; RET [HINT, Lit-BM-17; PMID 24658140, 25402006]; RGS4 [HINT, Lit-BM-17; PMID 11602604, 24658140, 25402006]; RGS6 [Cui2007, Wang]; RUBCN [HINT, IntAct; PMID 24034250, 25594178, 35512704]; S100A7 [HPRD, InnateDB; PMID 16799092]; S100A9 [HPRD, InnateDB, SPIKE; PMID 16799092, 17145710]; SEC13 [HPRD, InnateDB, SPIKE; PMID 16799092, 17145710]; SFN [HINT, HPRD, InnateDB, IntAct, Lit-BM-17, SPIKE; PMID 15657067, 16799092, 24658140, 25402006, 31980649, 24189400, 17145710]; SH2D3C [HINT, Lit-BM-17; PMID 22973453, 24658140, 25402006]; SH3GL2 [HINT, IntAct, Lit-BM-17, SPIKE, Wang; PMID 11894095, 24658140, 25402006, 31980649, 15456872, 24854121]; SH3GL3 [HINT, Lit-BM-17, Wang; PMID 24658140, 25402006]; SLA2 [HINT, Lit-BM-17; PMID 22973453, 24658140, 25402006]; SLC3A2 [HINT, HPRD, InnateDB, SPIKE; PMID 15657067, 16799092, 17145710]; SNCA [HINT, Lit-BM-17; PMID 24658140, 25402006]; STAP2 [BioGRID, HINT, Lit-BM-17; PMID 28986450, 24658140, 25402006]; STAT2 [HINT, Lit-BM-17; PMID 24658140, 25402006]; STIP1 [IntAct, Lit-BM-17; PMID 20029029, 31980649]; STUB1 [HINT, IntAct, Lit-BM-17; PMID 20029029, 24658140, 25402006, 33775711, 31980649, 24722501]; TAB1 [HINT, IntAct, Lit-BM-17; PMID 24658140, 25402006, 31980649, 18271526]; TLR2 [HINT, InnateDB, IntAct, Lit-BM-17, SPIKE; PMID 17126326, 24658140, 25402006, 31980649]; TLR4 [InnateDB, SPIKE; PMID 17126326]; TNFRSF1A [HINT, Lit-BM-17; PMID 24658140, 25402006]; TNS3 [HINT, IntAct, Lit-BM-17; PMID 15140944, 22973453, 24658140, 25402006, 31980649]; TRAF2 [HINT, IntAct, Lit-BM-17; PMID 24658140, 25402006, 31980649, 18271526, 23972990]; TUBA1A [HINT, HPRD, InnateDB, IntAct, Lit-BM-17; PMID 15657067, 16799092, 24658140, 25402006, 31980649, 24189400]; TUBA4A [HPRD, SPIKE; PMID 16799092, 17145710]; TXN [HINT, IntAct, Lit-BM-17, SPIKE; PMID 15657067, 20029029, 24658140, 31980649, 17145710]
Binding partners, no direction known: UCHL1 [HINT, IntAct, Lit-BM-17; PMID 20029029, 32042339, 31980649]; VAPA [IntAct, Lit-BM-17; PMID 20029029, 31980649, 23956138]; WASF3 [HINT, IntAct, Lit-BM-17; PMID 24658140, 25402006, 31980649, 35512704]; WASL [HINT, Lit-BM-17; PMID 24658140, 25402006]; YWHAB [HINT, Lit-BM-17; PMID 24658140, 25402006]; YWHAQ [HINT, IntAct, Lit-BM-17, SPIKE; PMID 15657067, 20029029, 24658140, 25402006, 31980649, 24189400, 17145710]

Intercellular roles and location: adhesion, cell adhesion, cell surface, extracellular, intracellular, ligand regulator, matrix adhesion, plasma membrane, plasma membrane transmembrane, receptor, secreted, transmembrane, transmembrane predicted
SIGNOR pathways: Acute Myeloid Leukemia; COVID-19 Causal Network; EGFR Signaling; GPCR_CRC; GPCR_HCC; Glioblastoma Multiforme; Hepatocellular Tumor; Non-small-cell lung cancer (NSCLC); Noonan syndrome; Pancreatic ductal adenocarcinoma (PDA); SARS-CoV MAPK PERTURBATION
NetPath pathways: Advanced glycation end-products (AGE/RAGE); Alpha6 Beta4 Integrin; Androgen receptor (AR); Epidermal growth factor receptor (EGFR); Follicle-stimulating hormone (FSH); Gastrin; Leptin; Prolactin; Receptor activator of nuclear factor kappa-B ligand (RANKL); Tumor necrosis factor (TNF) alpha
SignaLink pathways: JAK/STAT; Receptor tyrosine kinase